# hsa-miR-654-3p

Organism: Homo sapiens
Source: DIANA-TarBase

Experimentally supported targets (38):
- AHR (aryl hydrocarbon receptor)
- AMPD2 (adenosine monophosphate deaminase 2)
- ATP6V1G1 (ATPase H+ transporting V1 subunit G1)
- AZIN1 (antizyme inhibitor 1)
- CCT8 (chaperonin containing TCP1 subunit 8)
- CDK17 (cyclin dependent kinase 17)
- COPA (coat protein complex I subunit alpha)
- CUL4B (cullin 4B)
- DDX17 (DEAD-box helicase 17)
- DERL1 (derlin 1)
- DYNC1LI2 (dynein cytoplasmic 1 light intermediate chain 2)
- EIF1 (eukaryotic translation initiation factor 1)
- EIF4H (eukaryotic translation initiation factor 4H)
- EMP1 (epithelial membrane protein 1)
- FOS (Fos proto-oncogene, AP-1 transcription factor subunit)
- G3BP1 (G3BP stress granule assembly factor 1)
- GK (glycerol kinase)
- GNL2 (G protein nucleolar 2)
- HLA-B (major histocompatibility complex, class I, B)
- HNRNPA2B1 (heterogeneous nuclear ribonucleoprotein A2/B1)
- HSP90B1 (heat shock protein 90 beta family member 1)
- INPP5K (inositol polyphosphate-5-phosphatase K)
- KARS1 (lysyl-tRNA synthetase 1)
- KPNA2 (karyopherin subunit alpha 2)
- MLXIP (MLX interacting protein)
- NIPA1 (NIPA magnesium transporter 1)
- PDCD6IP (programmed cell death 6 interacting protein)
- PDE4DIP (phosphodiesterase 4D interacting protein)
- PITPNB (phosphatidylinositol transfer protein beta)
- PPP1R8 (protein phosphatase 1 regulatory subunit 8)
- PSMA1 (proteasome 20S subunit alpha 1)
- RBM33 (RNA binding motif protein 33)
- RUFY1 (RUN and FYVE domain containing 1)
- SIN3A (SIN3 transcription regulator family member A)
- TMBIM1 (transmembrane BAX inhibitor motif containing 1)
- TSC22D2 (TSC22 domain family member 2)
- VKORC1L1 (vitamin K epoxide reductase complex subunit 1L1)
- ZNF207 (zinc finger protein 207)
